Reaction: (9S,10S)-9,10-dihydroxyoctadecanoate = (9S,10R)-epoxy-octadecanoate + H2O
Mass and charge balanced.
Compounds:
- (9S,10S)-9,10-dihydroxyoctadecanoate (MNXM1105809; chebi:58797), C18H35O4, charge -1, SMILES CCCCCCCC[C@H](O)[C@@H](O)CCCCCCCC(=O)[O-]
- (9S,10R)-epoxy-octadecanoate (MNXM1369149; chebi:137461), C18H33O3, charge -1, SMILES CCCCCCCC[C@H]1O[C@H]1CCCCCCCC(=O)[O-]
- H2O (WATER; mnx:WATER), H2O, charge 0, SMILES [H]O[H]

The same reaction in each source database:
- ModelSEED: H2O + cis-9,10-Epoxystearic acid = (9S,10S)-9,10-Dihydroxyoctadecanoate

Names: 9,10-epoxystearate hydrolase; R09465
EC numbers: 3.3.2.-
Source identifiers: ModelSEED rxn16307
MetaNetX MNXR173709
